MNXR184441: 4,4'-diapolycopenoate synthase

Reaction: a reduced two electron carrier + all-trans-4,4'-diapolycopen-4-oate = all-trans-4,4'-diapolycopen-4-al + Acceptor + H2O
Not balanced or not checked.
Compounds:
- a reduced two electron carrier (MNXM36; metacycM:Donor-H2), H4*, charge 0, SMILES [H][*]([H])([H])[H]
- all-trans-4,4'-diapolycopen-4-oate (MNXM745538; chebi:138600), C30H37O2, charge -1, SMILES CC(C)=C/C=C/C(C)=C/C=C/C(C)=C/C=C/C=C(C)/C=C/C=C(C)/C=C/C=C(\C)C(=O)[O-]
- all-trans-4,4'-diapolycopen-4-al (MNXM745537; chebi:138599), C30H38O, charge 0, SMILES CC(C)=C/C=C/C(C)=C/C=C/C(C)=C/C=C/C=C(C)/C=C/C=C(C)/C=C/C=C(\C)C=O
- Acceptor (MNXM8975; keggC:C00028)
- H2O (WATER; mnx:WATER), H2O, charge 0, SMILES [H]O[H]
EC numbers: 1.2.99.10 (4,4'-diapolycopenoate synthase)

The same reaction in each source database:
- MetaCyc RXN-18993: 4,4'-diapolycopene-4-al + H2O + an oxidized electron carrier => 4,4'-diapolycopene-4-oate + a reduced two electron carrier + H+
- ModelSEED rxn42139: H2O + Acceptor + 4,4'-diapolycopene-4-al = H+ + Donor-H2 + 4,4'-diapolycopene-4-oate
